Relations of Homo sapiens HSD3B1 in HumanCyc, through Pathway Commons
Pathway Commons derived these pairs by rule from the database's reactions. Any PMIDs belong to those reactions, and may not test the pair.

HSD3B1 catalyses a step that follows the step catalysed by ARSD [PMID 2770297]; ARSF [PMID 2770297]; ARSG [PMID 2770297]; ARSJ [PMID 2770297]; ARSK [PMID 2770297]; ARSL [PMID 2770297]; STS [PMID 1606923, 2770297, 10049998, 10487690, 11134149, 11886493 and 4 more].
HSD3B1 catalyses a step that precedes the step catalysed by AKR1C1 [PMID 8486699, 16023337]; CYP17A1 [PMID 1714904, 1944309, 2243100, 2770297, 2843762, 8550762 and 8 more]; CYP19A1 [PMID 2171939, 2243100, 2770297, 4370479, 8076586, 8265607 and 15 more]; CYP21A2 [PMID 1496017, 1864962, 1944309, 2243100, 2770297, 3038528 and 6 more]; CYP2A6 [PMID 2770297]; HSD17B1; HSD17B2 [PMID 11940569, 16054388]; SRD5A1 [PMID 1401999, 1673569, 1920284, 2066113, 2082186, 2139411 and 10 more]; SRD5A2 [PMID 1401999, 1673569, 1920284, 2066113, 2082186, 2139411 and 6 more].
HSD3B1 controls consumption of 17alpha-hydroxypregn-5-ene-3,20-dione [PMID 2243100]; 17alpha-hydroxypregnenolone [PMID 1944309, 2243100, 2770297, 12205101, 12832414]; 3-oxo-Delta(5)-steroid [PMID 1401999, 1673569, 1920284, 2066113, 2082186, 2139411 and 5 more]; 3beta-hydroxy-Delta(5)-steroid; 5alpha-androstane-3alpha,17beta-diol.
HSD3B1 controls production of 17alpha-hydroxypregn-5-ene-3,20-dione [PMID 1944309, 2243100, 2770297, 12832414]; 17alpha-hydroxyprogesterone [PMID 2243100, 12205101]; 17beta-hydroxy-5alpha-androstan-3-one [PMID 10487690, 11134149]; 3-oxo-Delta(4) steroid [PMID 1401999, 1673569, 1920284, 2066113, 2082186, 2139411 and 5 more]; 3-oxo-Delta(5)-steroid.